Pathway: thiamine diphosphate biosynthesis
Organism: Rippkaea orientalis (strain PCC 8801 / RF-1) (Cyanothece sp. (strain PCC 8801))

Class: Cofactor biosynthesis

Member: Phosphomethylpyrimidine synthase, gene thiC (PCC8801_2662), UniProt B7K508, EC 4.1.99.17
  5-amino-1-(5-phospho-beta-D-ribosyl)imidazole + S-adenosyl-L-methionine = 4-amino-2-methyl-5-(phosphooxymethyl)pyrimidine + CO + 5'-deoxyadenosine + formate + L-methionine + 3 H(+) [RHEA:24840]
  Cofactors: [4Fe-4S] cluster
  Evidence for the pathway: by sequence model
